Cp (MGI:MGI:88476)
Organism: Mus musculus
Type: Gene Ontology causal activity model

Annotated activities:
- Cp has copper ion binding [direct assay: PMID 15634671]
- Cp has copper ion binding; occurs in plasma [direct assay: PMID 16436657]
- Cp has ferroxidase activity; occurs in plasma [direct assay: PMID 16436657]
Other statements:
- Cp (located in extracellular region (part of plasma)) [direct assay: PMID 16436657]